A transcriptional map of the impact of endurance exercise training on skeletal muscle phenotype.
A transcriptional map of the impact of endurance exercise training on skeletal muscle phenotype. Pernille Keller, et al. J Appl Physiol (1985). 2011 Jan;110(1):46-59. PMC3253010, F3

Upregulation of a highly significant Ingenuity pathway analysis (IPA) gene network (IPA network score = 50) in response to endurance training in high responders (A), but not in low responders (B). Aerobic training was found to be associated with differential increases (>1.5 FC, dark gray boxes) and decreases (>1.4 FC, light gray boxes) in gene expression mostly in the high responders to aerobic training. Those genes that were upregulated in the low responders were upregulated to a significantly greater extent in high responders (). The network involves a number of extracellular matrix genes, VEGF signaling and associates with terms such as “cardiovascular development.” This is consistent with the TopGO analysis presented online in Supplementary Fig. S4.

Candidate Homo sapiens genes, from OCR of the figure and alias matching: SPARC, LAMA4, NID2, NID1, CD93, HSPG2, KCNB1, JAM2, FYN, CAV2, CAV1, PLXND1, KDR, NRP1, ICAM2, SORBS1, AKT3, ARHGDIB
